Curated chemical-gene interactions, Comparative Toxicogenomics Database
Organism: Homo sapiens

The compound results in decreased activity of protein:
- CYP2C8 (PMID 28457856)

Compound: Flavonolignans (MeSH D044947)
